MNXR134346: reaction in the MetaNetX namespace

Reaction: 3-keto-beta-D-galactose + H(+) + NADPH = beta-D-galactose + NADP(+)
Mass and charge balanced.
Compounds:
- 3-keto-beta-D-galactose (MNXM1103441; chebi:27453), C6H10O6, charge 0, SMILES O=C1[C@@H](O)[C@H](O)O[C@H](CO)[C@@H]1O
- H(+) (MNXM1; mnx:PROTON), H, charge 1, SMILES [H+]
- NADPH (MNXM738702; chebi:57783), C21H26N7O17P3, charge -4, SMILES NC(=O)C1=CN([C@@H]2O[C@H](COP(=O)([O-])OP(=O)([O-])OC[C@H]3O[C@@H](N4C=NC5=C4N=CN=C5N)[C@H](OP(=O)([O-])[O-])[C@@H]3O)[C@@H](O)[C@H]2O)C=CC1
- beta-D-galactose (MNXM112; chebi:27667), C6H12O6, charge 0, SMILES OC[C@H]1O[C@@H](O)[C@H](O)[C@@H](O)[C@H]1O
- NADP(+) (MNXM5; chebi:58349), C21H25N7O17P3, charge -3, SMILES NC(=O)C1=CC=C[N+]([C@@H]2O[C@H](COP(=O)([O-])OP(=O)([O-])OC[C@H]3O[C@@H](N4C=NC5=C4N=CN=C5N)[C@H](OP(=O)([O-])[O-])[C@@H]3O)[C@@H](O)[C@H]2O)=C1
EC numbers: 1.1.1.-

The same reaction in each source database:
- ModelSEED rxn02233: NADP + beta D-Galactose = NADPH + H+ + 3-Keto-beta-D-galactose
